# retinitis pigmentosa 1
KEGG ortholog K19538
Symbol: RP1

Diseases:
* Retinitis pigmentosa (H00527)
* Occult macular dystrophy (H01010)

Functional classification:
* KEGG Orthology (KO) > Brite Hierarchies > Protein families: signaling and cellular processes > Cilium and associated proteins
* KEGG Orthology (KO) > Brite Hierarchies > Protein families: signaling and cellular processes > Cytoskeleton proteins
* Cilium and associated proteins > Primary cilia and associated proteins > Other primary cilia associated proteins
* Cytoskeleton proteins > Eukaryotic cytoskeleton proteins > Microtubules > Tubulin-binding proteins > Microtubule-associated proteins (MAPs)

Genes in model organisms:
* Homo sapiens (human): RP1, RP1L1
* Mus musculus (house mouse): Rp1, Rp1l1
* Rattus norvegicus (rat): Rp1, Rp1l1
* Danio rerio (zebrafish): rp1l1a, 101882676, rp1l1b

References:
* Liu Q et al. The retinitis pigmentosa 1 protein is a photoreceptor microtubule-associated protein. J Neurosci 24:6427-36 (2004) doi:10.1523/JNEUROSCI.1335-04.2004
* Conte I et al. Identification and characterisation of the retinitis pigmentosa 1-like1 gene (RP1L1): a novel candidate for retinal degenerations. Eur J Hum Genet 11:155-62 (2003) doi:10.1038/sj.ejhg.5200942
* Yamashita T et al. Essential and synergistic roles of RP1 and RP1L1 in rod photoreceptor axoneme and retinitis pigmentosa. J Neurosci 29:9748-60 (2009) doi:10.1523/JNEUROSCI.5854-08.2009
